ABI3 (ABI family, member 3)
Signalling relations curated in SPIKE. Organism: Homo sapiens.

Interacts with: DTNBP1 (IP) [PMID 16189514]; TMEM147 (Y2H) [PMID 16189514, 17145710]; ABI3BP (IP) [PMID 16189514]; HOMER1 (IP) [PMID 16189514]; RUNX1T1 (IP) [PMID 16189514, 16713569]; CEP170P1 (Y2H) [PMID 16189514, 17145710]; WASF2 (IP) [PMID 17101133]; CYFIP2 (IP) [PMID 17101133]; SNAP23 (IP) [PMID 16189514]; KIAA0408 (IP) [PMID 16189514]; KRT15 (IP) [PMID 16189514]; EIF3H (IP) [PMID 16189514]; CEP44 (IP) [PMID 16189514]